SDCBP: innate immunity interactions
Curated in InnateDB. Organism: Homo sapiens.

AES interacts with SDCBP (physical association). two hybrid, PMID 25416956
EZH2 interacts with SDCBP (physical association). anti bait coimmunoprecipitation, epithelial cell, prostate gland, PMID 24457600; affinity chromatography technology, PMID 24457600
SDCBP physically interacts with CTNNB1 (physical interaction). coimmunoprecipitation, epithelial cell, breast adenocarcinoma cell line, PMID 11179419